Curated chemical-gene interactions, Comparative Toxicogenomics Database
Organism: Danio rerio

Effects on cell and tissue processes:
- the compound inhibits the reaction [Copper results in increased reactive oxygen species metabolic process], in Liver (PMID 25134866)

Compound: Plant Preparations (MeSH D028321)
